Myristoylated proteins

Organism: Plasmodium falciparum 3D7
Source: Malaria Parasite Metabolic Pathways (MPMP)

Roles in the map and the genes that fill them:
- PF3D7_0423200: BSD-domain protein, putative
- PF3D7_1328800: transcriptional regulatory protein sir2a
- PF3D7_1204300: eukaryotic translation initiation factor 5A
- PF3D7_1457000: signal peptide peptidase
- PF3D7_1365900: ubiquitin-60S ribosomal protein L40
- PF3D7_1129000
- PF3D7_1437400: pantothenate kinase 2
- PF3D7_1408100: plasmepsin III histo-aspartic protease
- PF3D7_1460600: inner membrane complex sub-compartment protein 3
- PF3D7_1011000
- PF3D7_1222700: glideosome-associated protein 45
- PF3D7_0929600: G2 protein, putative
- PF3D7_1335100: merozoite surface protein 7
- PF3D7_0414900
- PF3D7_1025600: COX17 cytochrome c oxidase copper chaperone, putative
- PF3D7_0524700: mitochondrial import receptor subunit TOM22, putative
- PF3D7_1008400: 26S protease regulatory subunit 4, putative
- PF3D7_0205900: 26S proteasome regulatory subunit RPN1, putative
- PF3D7_1311500: 26S protease regulatory subunit 7, putative; 26S proteasome AAA-ATPase subunit RPT1, putative
- PF3D7_1306400: 26S protease regulatory subunit 10B, putative; 26S proteasome AAA-ATPase subunit RPT4, putative
- PF3D7_1248900: 26S protease regulatory subunit 8, putative
- PF3D7_1138500: protein phosphatase 2C protein phosphatase PPM2
- PF3D7_0810300: protein phosphatase PPM5, putative
- PF3D7_1451700: calcineurin subunit B
- PF3D7_0217500: Calcium-dependent protein kinases; CDPK1
- PF3D7_0717500: calcium-dependent protein kinase 4, CDPK4
- PF3D7_1450000: serine/threonine protein kinase, putative
- PF3D7_1223100: cAMP-dependent protein kinase regulatory subunit
- PF3D7_0601600: tetratricopeptide repeat protein, putative
- PF3D7_0215100: RING zinc finger protein, putative
- PF3D7_0805000: alpha/beta hydrolase, putative
- PF3D7_0403800: alpha/beta hydrolase, putative
- PF3D7_1020900: ADP-ribosylation factor 1
- PF3D7_1034700: ADP-ribosylation factor, putative
- PF3D7_0920500: ADP-ribosylation factor, putative
- PF3D7_1359800: ADP-ribosylation factor, putative
- PF3D7_1017300: golgi re-assembly stacking protein 2
- PF3D7_0906100: vacuolar protein sorting-associated protein 46, putative
- PF3D7_0816200
- PF3D7_1310600: ras-related protein Rab-5B secretory complex protein 61 alpha
- PF3D7_1137300: Clptm1 domain-containing protein, putative
- PF3D7_1237700: conserved protein, unknown function
- PF3D7_0414600: acylated pleckstrin-homology domain-containing protein, putative
- PF3D7_0913800: conserved Plasmodium protein, unknown function

Category: Biochemistry > Post-translational - Single amino acid modification
